Compound: Phomenone
KEGG compound C09708

Properties
  Formula: C15H20O4
  Exact mass: 264.1362
  Mol weight: 264.32

Classification
  Phytochemical compounds > Terpenoids > Sesquiterpenoids (C15) > Others

Cross-references
  CAS: 55785-58-5
  PubChem: 11897
  ChEBI: 8115
  KNApSAcK: C00003171
  J-GLOBAL: J12.345E
